EC 5.4.2.12, phosphoglycerate mutase (2,3-diphosphoglycerate-independent) (SABIO-RK enzyme)
Other names: D-phosphoglycerate 2,3-phosphomutase (2,3-diphosphoglycerate-independent); cofactor independent phosphoglycerate mutase; 2,3-diphosphoglycerate-independent phosphoglycerate mutase
Class: Isomerases > Intramolecular transferases (mutases) > Phosphotransferases (phosphomutases)

Reactions measured:
- 2-Phosphoglycerate <-> Glycerate 3-phosphate
- 3-Phospho-D-glycerate <-> 2-Phospho-D-glycerate